Organism: Staphylococcus aureus (strain Mu50 / ATCC 700699)

Sub-pathway: AMP from ADP
Step 1 of 1: Adenylate kinase, gene adk (SAV2229), UniProt P65201, EC 2.7.4.3
  AMP + ATP = 2 ADP [RHEA:12973]
  Location: Cytoplasm
  Function: Catalyzes the reversible transfer of the terminal phosphate group between ATP and AMP. Plays an important role in cellular energy homeostasis and in adenine nucleotide metabolism.
  Evidence for the pathway: by sequence model

Sub-pathway: AMP from adenine
Step 1 of 1: Adenine phosphoribosyltransferase, gene apt (SAV1635), UniProt P68778, EC 2.4.2.7
  AMP + diphosphate = 5-phospho-alpha-D-ribose 1-diphosphate + adenine [RHEA:16609]
  Location: Cytoplasm
  Function: Catalyzes a salvage reaction resulting in the formation of AMP, that is energically less costly than de novo synthesis.
  Evidence for the pathway: by sequence model

Pathway: AMP biosynthesis via salvage pathway (purine metabolism) in Staphylococcus aureus (strain Mu50 / ATCC 700699).
